Pathway figure: STAT3 activation by leptin receptor is essential for TNBC stem cell maintenance
Paper: STAT3 activation by leptin receptor is essential for TNBC stem cell maintenance. Praveena S. Thiagarajan, et al. Endocr Relat Cancer. ;24(8):415-426. PMC5551450, F5
Automatic matches of the figure's words to Homo sapiens gene names (unchecked): JAK2, STAT3, MAPK1, PTPN11, MAPK3, TYR

Caption: Panel 1 shows the decreased expression of the leptin receptor in non-cancer stem cells. Panel 2 shows the activation of the leptin receptor signaling pathway upon introduction of LepR into non-cancer stem cells. Ligand binding to the pre-dimerized extracellular domain of LepRb initiates the phosphorylation and activation of the constitutively associated JAK2 tyrosine kinase. Activated JAK2 leads to the phosphorylation of the three tyrosine residues, Y985, Y1077 and Y1138, on the cytoplasmic region of LEPR. Y985 plays a complex role in LepRb signaling, as it not only serves as a docking site for the inhibitory SOCS3 (suppressor of cytokine signaling 3) protein that is induced by STAT3 activation but also binds SHP-2 (src homology domain protein tyrosine phosphatase 2), an upstream activator of the ERK cascade. Y1138 recruits STAT3 for phosphorylation by JAK2, which leads to STAT3 nuclear translocation. Nuclear localization of STAT3 increases the transcription of its target genes, including the stem cell transcription factors NANOG, SOX2, and OCT4.
